Nitrogen Metabolism in Escherichia coli O157:H7 str. TW14359
Subsystem of iECSP_1301, a genome-scale metabolic model of Escherichia coli O157:H7 str. TW14359. It holds 10 reactions and 15 genes.

1. Allantoinase, EC 3.5.2.5
   Allantoin + H2O => Allantoate + H+  (cytosol)
   Genes: allB

2. Cyanate aminohydrolase, EC 4.2.1.104
   Cyanate + 3 H+ + Bicarbonate => 2 CO2 + Ammonium  (cytosol)
   Genes: cynS [ECSP_0402]

3. NADH:flavorubredoxin oxidoreductase, EC 1.7.1.14
   H+ + NADH + 2 Nitric oxide => H2O + Nitrous oxide + NAD+  (cytosol)
   Genes: norV [ECSP_3658] and norW [ECSP_3659]

4. Nitrate reductase (Ubiquinol-8)
   Nitrate [periplasm] + Ubiquinol-8 [cytosol] => H2O [periplasm] + Nitrite [periplasm] + Ubiquinone-8 [cytosol]
   Genes: (napB [ECSP_3082] and napA [ECSP_3085]) and napC [ECSP_3081] and napG [ECSP_3084] and napH [ECSP_3083]

5. Nitrite Reductase (Ubiquinole-8, periplasm)
   2 H+ [periplasm] + Nitrite [periplasm] + 3 Ubiquinol-8 [cytosol] => 2 H2O [periplasm] + Ammonium [periplasm] + 3 Ubiquinone-8 [cytosol]
   Genes: nrfA [ECSP_5167] and nrfB [ECSP_5168] and nrfC [ECSP_5169] and nrfD [ECSP_5170]

6. Nitrite Reductase (Menaquinole-8, periplasm)
   2 H+ [periplasm] + 3 Menaquinol 8 [cytosol] + Nitrite [periplasm] => 2 H2O [periplasm] + 3 Menaquinone 8 [cytosol] + Ammonium [periplasm]
   Genes: nrfA [ECSP_5167] and nrfB [ECSP_5168] and nrfC [ECSP_5169] and nrfD [ECSP_5170]

7. Nitrate reductase (Menaquinol-8) (periplasm), EC 1.7.99.4
   Menaquinol 8 [cytosol] + Nitrate [periplasm] => H2O [periplasm] + Menaquinone 8 [cytosol] + Nitrite [periplasm]
   Genes: (napB [ECSP_3082] and napA [ECSP_3085]) and napC [ECSP_3081]

8. Nitric oxide dioxygenase, EC 1.14.12.17
   NADH + 2 Nitric oxide + 2 O2 => H+ + NAD+ + 2 Nitrate  (cytosol)
   Genes: hmp [ECSP_3496]

9. Nitric oxide dioxygenase, EC 1.14.12.17
   NADPH + 2 Nitric oxide + 2 O2 => H+ + NADP+ + 2 Nitrate  (cytosol)
   Genes: hmp [ECSP_3496]

10. Ureidoglycolate hydrolase, EC 3.5.3.19, 3.5.1.116
   H2O + 2 H+ + (-)-Ureidoglycolate => CO2 + Glyoxylate + 2 Ammonium  (cytosol)
   Genes: allA [ECSP_0580]

Genes: allB, cynS, norV, norW, nrfA, nrfB, nrfC, nrfD, napB, napA, napC, napG, napH, hmp, allA